Organism: Homo sapiens

Regulation collected from pathway and interaction resources:
- EGFR (Epidermal growth factor receptor) acts on [this gene product] [BEL-Large-Corpus, HINT, IntAct, Lit-BM-17; PMID 14517306, 24658140, 25402006, 9535896, 31980649, 24797263, 15951569]
- ERBB2 (Receptor tyrosine-protein kinase erbB-2) acts on [this gene product] [HINT, HPRD, InnateDB, Lit-BM-17, PhosphoPoint; PMID 7702605, 7999105, 25241761]
- SRC (Proto-oncogene tyrosine-protein kinase Src) activates [this gene product] [HPRD, NCI-PID, PhosphoPoint, PhosphoSite, SIGNOR, Sparser, Wang, iPTMnet; PMID 14517306, 23911551, 8081883]
- CTNNA3 (Catenin alpha-3) activates [this gene product] [HuRI, SIGNOR; PMID 21598020]
- FER (Tyrosine-protein kinase Fer) activates (majority of sources) or inhibits [this gene product] [HPRD, PhosphoPoint, PhosphoSite, SIGNOR, iPTMnet; PMID 14517306]
- FYN (Tyrosine-protein kinase Fyn) activates (majority of sources) or inhibits [this gene product] [HPRD, PhosphoPoint, PhosphoSite, SIGNOR, Wang, iPTMnet; PMID 14517306]
- GLI1 (Transcription activator GLI1) inhibits [this gene product] [SPIKE; PMID 21059263]
- Signalling regulators without a cited paper, each activates [this gene product]: ADAM10, MMP3, MMP7, PML, RARA, RUNX1, RUNX1T1, ZBTB16 [Wang]
- Signalling regulators without a cited paper, each acts on [this gene product]: ATM [SPIKE]
- DNMT3A (DNA (cytosine-5)-methyltransferase 3A) induces transcription of [this gene product] [ExTRI, GEREDB, TRRUST; PMID 17998942]
- MYC (Myc proto-oncogene protein) induces transcription of [this gene product] [ExTRI, KEGG; PMID 10837025]
- SNAI2 (Zinc finger protein SNAI2) represses transcription of [this gene product] [ExTRI, NTNU.Curated, ReMap, DoRothEA confidence D; PMID 22496452]
- Transcription factors without a cited paper, each regulates transcription of [this gene product]: SP1 [ENCODE-distal, ENCODE-proximal, ReMap, RegNetwork, TRED, DoRothEA confidence B]; TFAP2A [ReMap, RegNetwork, TRED, DoRothEA confidence B]
- Phosphorylation at Tyr133 by FYN [HPRD, KEA, PhosphoSite; PMID 14517306]
- Phosphorylation at Tyr550 by FYN [HPRD, KEA, PhosphoSite, SIGNOR; PMID 14517306]; FER [HPRD, KEA, PhosphoSite, SIGNOR; PMID 14517306]
- Phosphorylation at Tyr644 by SRC [HPRD, KEA, NCI-PID, PhosphoSite, SIGNOR, Sparser; PMID 14517306, 23911551, 8081883]
- Binding partners, no direction known: APC [CancerCellMap, HINT, HPRD, InnateDB, IntAct, Lit-BM-17, NetPath, SPIKE, Wang; PMID 8628279, 26496610, 8074697, 8749329, 11136974, 11348595, 11707392, 9298899, 20936779, 25241761, 7651399]; ARHGDIA [HPRD, SPIKE; PMID 16169070]; AXIN1 [HINT, HPRD, IntAct; PMID 26496610, 26871637, 10488109]; BIRC2 [HPRD, SPIKE; PMID 16189514]; BTRC [BioGRID, HPRD, SPIKE; PMID 10803460, 16189514]; CCND1 [KEGG]; CDH1 [BioGRID, HINT, HPRD, InnateDB, KEGG, Wang; PMID 1639850, 8207061, 11801604, 14517306, 17524503, 34591612, 8074697, 10959047, 11226248, 7542250, 7890674, 16546130, 9700170]; CDH2 [HINT, HPRD, NetPath, Wang; PMID 17098867, 7650039, 12604612, 1639850, 8074697, 8120095]; CDH5 [HINT, HPRD; PMID 12003790, 33961781, 9739078]; CTNNA1 [BioGRID, HINT, HPRD, Lit-BM-17, SPIKE, Wang; PMID 9110993, 14517306, 7650039, 7890674, 20936779, 25241761, 9762469, 16189514]; CTNNB1 [CancerCellMap, IntAct, Lit-BM-17, NetPath, Wang; PMID 8628279, 25241761, 11712088, 26496610, 9535896, 8120095]; CTNNBIP1 [HINT, HPRD, HuRI, IntAct, SPIKE; PMID 12408825, 17353931, 33961781, 16189514, 32296183]; CTNND1 [HPRD, Wang; PMID 7876318]; DDX6 [HuRI, IntAct; PMID 32296183]; DSG1 [HINT, HPRD; PMID 19136012, 9606214, 12847106, 7738346]; DSG2 [BioGRID, HINT, HPRD; PMID 10769205, 11710948, 8749329, 17559062]; DSP [BioGRID, HINT, HPRD, Lit-BM-17, SPIKE; PMID 9739078, 12426320, 17353931, 25225338, 9348293, 17145710]; FHL2 [HuRI, IntAct; PMID 25416956, 31515488, 32296183]; [this gene product] [HINT, NetPath; PMID 19759396, 8628279]; NFKBIE [HPRD, SPIKE; PMID 16189514]; NTAQ1 [HPRD, IntAct, SPIKE; PMID 16189514, 19060904, 17145710]; PECAM1 [HPRD, IntAct; PMID 10801826]; PKP2 [HPRD, Lit-BM-17; PMID 11790773]; PML [KEGG]; PPARD [KEGG]; PSEN1 [HINT, HPRD, SPIKE; PMID 16306047, 19114997, 11226248, 17145710]; PTPRF [HINT, HPRD, InnateDB; PMID 10187801, 9245795]; RARA [KEGG]; RIBC2 [HPRD, SPIKE; PMID 16189514]; RUNX1 [KEGG]
- Binding partners, no direction known: TCF4 [HINT, HPRD, SPIKE; PMID 14517306, 14661054, 16306047]; TCF7L2 [BioGRID, HINT, HPRD, HuRI, SPIKE, Wang; PMID 11711551, 16306047, 17145710]; ZFYVE9 [HPRD, SPIKE; PMID 15231748, 16189514]

Intercellular roles and location: adherens junction, ecm, intracellular, plasma membrane, tight junction
NetPath pathways: Epidermal growth factor receptor (EGFR); Wnt

Target: JUP
Identifier: P14923
Protein name: Junction plakoglobin